microRNA: hsa-miR-16-1-3p
Species: Homo sapiens
Database: DIANA-TarBase

Experimentally supported targets (88):
DGKH, ZNF664, BCAP29, DCUN1D1, TRIM25, FAM91A1, PRKX, RPS20, TMEM123, MDM2, MTREX, NPAT, BACH1, IAH1, SLC25A53, PIGR, ANKRD28, HGF, RAB3GAP2, MAPK8, ZNF184, PALM2AKAP2, MACC1, PPM1K, PSMD7,
ACER2, MARCHF1, ADGRV1, AAK1, PHF20L1, LY6G5B, RIMS3, ITSN2, MAP1A, STX6, AKAP9, MICB, COPS8, C5orf15, MRPS9, MYO9A, ZNF714, CUL5, CEBPZOS, DCAF4, SYT7, PRDM1, SAMTOR, TMTC4, PURB,
SRRM2, PDCD4, KIF3A, INIP, NOS3, ITPRIPL2, MED31, MSN, HNRNPH1, RBMX, EIF3A, ZNF827, NHLRC2, VMP1, EIF4G2, SPPL2A, XPO7, NSF, PIK3CA, TLR6, OGT, ATP6V1B2, GPRASP2, MAPRE2, ACSL4,
ALKBH4, ATF7IP, ZNF208, NDUFS1, CBLL1, HSPA5, HNRNPF, ATG9A, EIF2S3, ZNF100, AKIRIN1, USP15, ABCC8
